NtrC regulon
Shewanella sp MR-4, RegPrecise 3

Biological process: Nitrogen assimilation
Effector: Phosphorylated NtrB, signal histidine kinase
Regulator family: Fis
Regulator locus tag: Shewmr4_0257
Regulog: NtrC - Shewanellaceae
Regulator type: Transcription factor
Regulation mode: activator
Size: 7 genes in 4 operons
Method: comparative genomics reconstruction; positions are relative to the first gene's start codon

Regulated operons:
Operon glnB-amtB
  Site: TGCACAAGTCTGGTGCA at -143 (score 5.2)
  glnB (Shewmr4_3362): nitrogen regulatory protein P-II 1
  amtB (Shewmr4_3361): ammonium transporter
Operon ntrB-ntrC
  Sites: TGCACCAAATCGGTGCA at -52 (score 6); TGCAACATAATGGTGCA at -39 (score 5.5)
  ntrB (Shewmr4_0258): nitrogen regulation protein
  ntrC (Shewmr4_0257): nitrogen regulation protein NR(I)
Operon glnK2-amtB2
  Sites: TGCACCATCACAGCGCA at -182 (score 4.8); CGCACCAAATCGGGGCG at -169 (score 5)
  glnK2 (Shewmr4_3159): nitrogen regulatory protein P-II
  amtB2 (Shewmr4_3160): ammonium transporter
Operon glnA
  Sites: TGCACTAAAATGGTGTT at -247 (score 4.6); AGCACCAATATGGTGCA at -180 (score 5.8)
  glnA (Shewmr4_0305): glutamine synthetase, type I
